Causal activity model. Organism: Saccharomyces cerevisiae S288C.

1. ornithine decarboxylase activity, enabled by SPE1 [automatically integrated combinatorial, direct assay: GO_REF:0000123, PMID 2681188]
   hydron + L-ornithinium(1+) => carbon dioxide + 1,4-butanediammonium [GO_REF:0000123]
   occurs in: cytosol [GO_REF:0000123]
   part of: putrescine biosynthetic process [GO_REF:0000123]

Gene products: SPE1

Model: putrescine biosynthesis III